iAB_RBC_283: Glycolysis/Gluconeogenesis
Organism: Homo sapiens
15 reactions and 23 genes.

- Acetaldehyde + H2O + NAD+ → Acetate + 2 H+ + NADH in the cytosol. Aldehyde dehydrogenase (acetaldehyde, NAD) (EC 1.2.1.3, 1.2.1.5), encoded by ALDH1A2 [Aldh1a2_AT2] or ALDH3A1 [Aldh3a1_AT1] or ALDH9A1 [Aldh9a1_AT1] or ALDH1A1 [Aldh1a1_AT1].
- D-Glycerate 2-phosphate ⇌ H2O + Phosphoenolpyruvate in the cytosol. Enolase (EC 4.2.1.11), encoded by ENO1 [Eno1_AT1].
- ADP + H+ + Phosphoenolpyruvate → ATP + Pyruvate in the cytosol. Pyruvate kinase (EC 2.7.1.40), encoded by PKM [Pkm2_AT1] or PKLR [Pklr_AT2] or PKLR [Pklr_AT1] or PKM [Pkm2_AT3] or PKM [Pkm2_AT2].
- L-Lactate + NAD+ ⇌ H+ + NADH + Pyruvate in the cytosol. L-lactate dehydrogenase (EC 1.1.1.27), encoded by LDHB [Ldhb_AT1] or LDHA [Ldha_AT1].
- ATP + D-Glucose → ADP + D-Glucose 6-phosphate + H+ in the cytosol. Hexokinase (D-glucose:ATP) (EC 2.7.1.1, 2.7.1.2), encoded by HK2 [Hk2_AT1] or HK1 [Hk1_AT3] or HK1 [Hk1_AT1] or HK1 [Hk1_AT2] or HK3 [Hk3_AT1] or Flj22761_AT1 or HK1 [Hk1_AT4] or HK1 [Hk1_AT5].
- D-Glucose 6-phosphate ⇌ D-Fructose 6-phosphate in the cytosol. Glucose-6-phosphate isomerase (EC 5.3.1.9), encoded by GPI [Gpi_AT1].
- ATP + D-Fructose 6-phosphate → ADP + D-Fructose 1,6-bisphosphate + H+ in the cytosol. Phosphofructokinase (EC 2.7.1.11), encoded by PFKL [Pfkl_AT2] or PFKM [Pfkm_AT1] or PFKL [Pfkl_AT1].
- D-Fructose 1,6-bisphosphate ⇌ Dihydroxyacetone phosphate + Glyceraldehyde 3-phosphate in the cytosol. Fructose-bisphosphate aldolase (EC 4.1.2.13), encoded by ALDOC [Aldoc_AT1] or ALDOA [Aldoa_AT2] or ALDOA [Aldoa_AT1] or ALDOA [Aldoa_AT3].
- Dihydroxyacetone phosphate ⇌ Glyceraldehyde 3-phosphate in the cytosol. Triose-phosphate isomerase (EC 5.3.1.1), encoded by TPI1 [Tpi1_AT1].
- Glyceraldehyde 3-phosphate + NAD+ + Phosphate ⇌ 3-Phospho-D-glyceroyl phosphate + H+ + NADH in the cytosol. Glyceraldehyde-3-phosphate dehydrogenase (EC 1.2.1.12, 1.2.1.59), encoded by GAPDH [Gapdh_AT1].
- 3-Phospho-D-glyceroyl phosphate ⇌ 2 3 Disphospho D glycerate + H+ in the cytosol. Diphosphoglyceromutase (EC 5.4.2.4), encoded by BPGM [Bpgm_AT2] or BPGM [Bpgm_AT1].
- 2 3 Disphospho D glycerate + H2O → 3-Phospho-D-glycerate + Phosphate in the cytosol. Diphosphoglycerate phosphatase, encoded by BPGM [Bpgm_AT2] or BPGM [Bpgm_AT1].
- 3-Phospho-D-glycerate + ATP ⇌ 3-Phospho-D-glyceroyl phosphate + ADP in the cytosol. Phosphoglycerate kinase (EC 2.7.2.3), encoded by PGK1 [Pgk1_AT1].
- D-Glycerate 2-phosphate ⇌ 3-Phospho-D-glycerate in the cytosol. Phosphoglycerate mutase (EC 5.4.2.1, 5.4.2.11, 5.4.2.12), encoded by BPGM [Bpgm_AT1] or BPGM [Bpgm_AT2].
- D-Glucose 1-phosphate ⇌ D-Glucose 6-phosphate in the cytosol. Phosphoglucomutase (EC 5.4.2.2, 5.4.2.8, 5.4.2.5), encoded by PGM2.

Genes: ALDH1A2, ALDH3A1, ALDH9A1, ALDH1A1, BPGM, ENO1, ALDOC, ALDOA, HK2, HK1, HK3, Flj22761_AT1, GAPDH, LDHB, LDHA, PFKL, PFKM, GPI, PGK1, PKM, PKLR, PGM2, TPI1